Pathway figure: Scheme of the mevalonate pathway and the synthesis of carotenoids and sterols
Paper: Phenotypic Analysis of Mutants of Ergosterol Biosynthesis Genes (ERG3 and ERG4) in the Red Yeast Xanthophyllomyces dendrorhous. Maximiliano Venegas, et al. Front Microbiol. 2020;11:1312. PMC7309136, FIGURE 1

Caption: Scheme of the mevalonate pathway and the synthesis of carotenoids and sterols. Arrows represent catalytic steps with the corresponding enzyme-encoding gene studied in this work. Gene names are written in purple, and their GenBank accession numbers are HMGS (XDEN_03265), HMGR (GenBank: AJ884949), ERG3 (GenBank: MN930922), ERG5/CYP61 (GenBank: JX183236), and ERG4 (GenBank: MN930923). The final steps of ergosterol biosynthesis correspond to steps described in S. cerevisiae steroid biosynthesis at the KEGG database (sce00100).
